mechanosensory hair cell development enabled by gpr156 Drer
Organism: Danio rerio
Type: Gene Ontology causal activity model
Gene products: gpr156

Steps, upstream to downstream:
1. activity of gpr156 [mutant phenotype: PMID 34001891]
   occurs in: neuromast hair cell [PMID 34001891]
   is causally upstream of or within step 2 (posterior lateral line neuromast hair cell development) [mutant phenotype: PMID 34001891]

2. posterior lateral line neuromast hair cell development
   occurs in: neuromast hair cell [PMID 34001891]; posterior lateral line neuromast [PMID 34001891]